Organism: Edwardsiella tarda EIB202
Source: RegPrecise 3
Regulator type: Transcription factor
Regulation mode: repressor
Size: 2 genes in 1 operons
Method: comparative genomics reconstruction; positions are relative to the first gene's start codon

Regulated operons:
- gntK-gntU. Sites: GAATGTTACCCATAACAGTT at -71 (score 6); AACAGTTACCAGTAACATTG at -58 (score 5.4). Genes: gntK (ETAE_0135): Thermoresistant gluconokinase (EC 2.7.1.12); gntU (ETAE_0134): Low-affinity gluconate transporter.

Regulon: GntR regulon
Biological process: Gluconate utilization
Effector: Gluconate
Regulator family: LacI
Regulator locus tag: ETAE_0136
Regulog: GntR - Enterobacteriales
